Suppressive effect of AMP-activated protein kinase on the epithelial-mesenchymal transition in retinal pigment epithelial cells
Suppressive effect of AMP-activated protein kinase on the epithelial-mesenchymal transition in retinal pigment epithelial cells. Ryo Matoba, et al. PLoS One. 2017;12(7):e0181481. PMC5515442, F8

TNF-α/TGF-β2 co-stimulation activates the ERK, JNK, and p38MAPK pathways, Smad2/3 pathway, and mTOR pathway. Activation of the MAPKs and the Smad pathway induces EMT (downregulation of E-cadherin with upregulation of fibronectin and α-SMA), and also upregulates MMPs and inflammatory cytokines such as IL-6 and VEGF. Activation of the mTOR pathway leads to cell proliferation. These changes disrupt the static RPE cell monolayer, leading to the formation of piled up cellular aggregates. When AICAR enters a cell, it is converted to ZMP, which mimics AMP that in turn activates AMPK and its downstream target, ACC. DPY prevents AICAR from entering the cell; AMDA inhibits AICAR’s conversion to ZMP. AICAR suppresses aggregate formation by inhibiting the ERK, JNK, p38 MAPK, and mTOR pathways, at least partially via activation of AMPK.

Text mining of the figure suggests these Homo sapiens genes: TSC2, SMAD2, MTOR, SMAD3, CDH1, RPE
